HIBCH (Homo sapiens): relations recorded in Comparative Toxicogenomics Database
Gene-to-gene relations here were derived automatically, often by joining two papers through a shared chemical. They need not mean that one gene acts on the other.

HIBCH controls production of acryloyl-CoA [PMID 25125611]; methacrylyl-CoA [PMID 25125611].
HIBCH has its expression controlled by FGF2 [PMID 37664457].
HIBCH has its state changed by AGL [PMID 24700805, 24802182]; AHR [PMID 8738555, 24802182]; DEK [PMID 24802182, 28558019]; ESR1 [PMID 24802182, 31520823]; FAM66C [PMID 24802182, 34418280]; FGF21 [PMID 15902306, 24802182]; G3BP1 [PMID 24802182, 35945655]; HNF1B [PMID 24802182, 32623698]; IGF1 [PMID 24802182, 29330302]; INS [PMID 3511099, 7956951, 8725009, 8895337, 9589670, 11162573 and 20 more]; KCND2 [PMID 24802182, 34418280]; LPL [PMID 20628023, 24802182]; MIR23B [PMID 24802182, 34418280]; NAT2 [PMID 24802182]; NR0B2 [PMID 22062806, 24802182]; NR1I2 [PMID 24204015, 24802182, 26616219]; NUPR1 [PMID 16822955, 24802182]; PKM [PMID 22574221, 24802182]; PON2 [PMID 16185677, 24802182]; PPARA [PMID 20404010, 24802182]; PPARG [PMID 24802182, 32623698]; RBP4 [PMID 24802182, 31228551]; RETN [PMID 14671216, 24802182]; RNASEL [PMID 24651439, 24802182]; SGK2 [PMID 24204015, 24802182].
HIBCH has its state changed by SLC2A1 [PMID 21265952, 23615963, 24802182]; SLC5A1 [PMID 23927891, 24802182]; TNF [PMID 7956951, 20943792, 24802182]; YWHAZ [PMID 24802182, 35945655].
HIBCH is affected by (-)-epigallocatechin 3-gallate [PMID 22079256]; 17beta-estradiol [PMID 20660070]; 2-methylcholine [PMID 21179406]; 4,4'-sulfonyldiphenol [PMID 34186270]; Bisphenol B [PMID 34186270]; Copper [PMID 20971185]; Glucose [PMID 24802182]; N(alpha)-methyl-L-tryptophan [PMID 31054353]; Resveratrol [PMID 23557933]; aflatoxin B1 [PMID 27153756]; all-trans-retinoic acid [PMID 33167477]; aristolochic acid A [PMID 33212167]; benzo[a]pyrene [PMID 27901495, 33278487]; bisphenol A [PMID 34186270, 37567409]; bisphenol F [PMID 34186270]; cadmium atom [PMID 35301059]; calcitriol [PMID 21592394]; cisplatin [PMID 27392435]; cobalt dichloride [PMID 19376846]; cyclosporin A [PMID 20106945, 25562108]; dicrotophos [PMID 28302478]; isoflavones [PMID 17374662]; isotretinoin [PMID 20436886]; ivermectin [PMID 32959892]; kojic acid [PMID 16595896].
HIBCH is affected by methotrexate [PMID 17400583]; paracetamol [PMID 29067470, 33387578]; perfluorooctanoic acid [PMID 26879310]; potassium chromate [PMID 22079256]; progesterone [PMID 20660070]; quercetin [PMID 21632981]; sunitinib [PMID 31533062]; testosterone [PMID 21592394]; testosterone enanthate [PMID 17440010]; tetrahydropalmatine [PMID 20109541]; valproic acid [PMID 23179753, 25979313]; vorinostat [PMID 27188386].